CPA4 (Homo sapiens): relations recorded in Comparative Toxicogenomics Database
Pathway Commons computed the links between genes from records about chemicals. Many just mean that two genes share a chemical or a treatment in the cited papers.

CPA4 has its expression controlled by TGFB1 [PMID 30165855].
CPA4 is affected by 17beta-estradiol [PMID 30165855]; 2,2',5,5'-tetrachlorobiphenyl [PMID 36804509]; 5-fluorouracil [PMID 16510598]; Archazolid B [PMID 25218289]; CGP 52608 [PMID 28238834]; Copper [PMID 20971185]; Dasatinib [PMID 20579391]; Didecyldimethylammonium [PMID 32763356]; Lactic Acid [PMID 30851411]; N(alpha)-methyl-L-tryptophan [PMID 31054353]; O-methyleugenol [PMID 32234424]; S-(1,2-dichlorovinyl)-L-cysteine [PMID 35811015]; aflatoxin B1 [PMID 22100608]; aldehyde [PMID 25014914]; all-trans-retinoic acid [PMID 23830798]; aristolochic acid A [PMID 33212167]; arsenite(3-) [PMID 23974009]; benzo[a]pyrene [PMID 26001963, 27901495, 32234424]; benzo[a]pyrene diol epoxide I [PMID 20382639]; bis(2-chloroethyl) sulfide [PMID 25102026]; bisphenol A [PMID 25181051, 27685785, 29275510, 30816183, 32528016, 32981897 and 2 more]; butan-1-ol [PMID 29432896]; butanal [PMID 26079696]; cadmium atom [PMID 31082282, 35955783]; calcitriol [PMID 16002434].
CPA4 is affected by cisplatin [PMID 27392435]; cobalt dichloride [PMID 22079246]; cyclosporin A [PMID 27989131]; diethylstilbestrol [PMID 36621641]; ethanol [PMID 29432896]; hydrogen peroxide [PMID 32949572]; isobutanol [PMID 29432896]; mono(2-ethylhexyl) phthalate [PMID 36695872]; palbociclib [PMID 22869556]; paracetamol [PMID 29067470]; pentanal [PMID 26079696]; propanal [PMID 26079696]; silicon dioxide [PMID 23806026, 25895662]; sodium arsenite [PMID 33939924]; succimer [PMID 26378955]; sulforaphane [PMID 31838189]; sunitinib [PMID 31533062]; triclosan [PMID 30510588]; valproic acid [PMID 28001369]; zoledronic acid [PMID 24714768].
CPA4 is in a complex with CAPRIN1; RORA.